Gene list: WELLMER_CPPEL_AP3_OLIGONUCLEOTIDE_UP
Species: Arabidopsis thaliana
Database: PlantGSEA
Description: Up-regulated carpel-expressed genes that were used to enhance the prediction of carpel-specific transcripts by ap3 in the predictions of array elements of the oligonucleotide array representing floral organ-expressed transcripts are summarized. (Table S12 PubmedID:15100403)

We have compared the gene expression profiles of inflorescences of the floral homeotic mutants apetala1, apetala2, apetala3, pistillata, and agamous with that of wild-type plants using a flower-specific cDNA microarray and a whole genome oligonucleotide array. By combining the Data sets from the individual mutant/wild type comparisons, we were able to identify a large number of genes that are, within flowers, predicted to be specifically or at least predominantly expressed in one type of floral organ. We have analyzed the expression patterns of several of these genes by in situ hybridization and found that they match the predictions that were made based on the microarray experiments. Moreover, genes with known floral organ¨Cspecific expression patterns were correctly assigned by our analysis. The vast majority of the identified transcripts are found in stamens or carpels, whereas few genes are predicted to be expressed specifically or predominantly in sepals or petals. These findings indicate that spatially limited expression of a large number of genes is part of flower development and that its extent differs significantly between the reproductive organs and the organs of the perianth.
Authors: Liming Lai and Xijin Ge
Collection: Literature

Genes (197):
CHX15, AT3G11990, AT2G02490, 5PTASE11, AT4G26280, AT1G63210, ABCA1, IRT1, AT2G17000, WSD1, AT3G59850, GRI, MEE3, ADS1, AT5G45910, SAUR15, AT5G53720, cPT5, cPT6, AT2G21655, AT3G17225, AT5G58660, AT3G24510, AT3G43960, GLIP7,
PMT6, INO, AT5G47740, AT3G03670, AT4G18540, ALC, MSRB9, AT4G15160, GulLO4, AT2G26440, AT4G12890, AT2G24620, ORP2A, BEE3, CYP96A4, KCS16, UNE9, RLP46, AT4G00920, AT3G28570, LAC8, CES, AT5G58400, CYP86C1, AT3G14520,
TOC75-I, AT3G12000, PRN, NAC084, ARPN, GAD4, BG5, DUR, AT2G03980, REM22, ORP4C, GA2OX6, AT5G67340, AT1G72290, AT5G25970, AT5G53110, EMS1, AT5G38900, AT2G46150, DELTA-VPE, RHL41, LOG3, AT1G47480, CYP709B1, AT3G22240,
AT1G44970, AT1G05450, SVL3, AT5G11360, AT4G35720, BGLU17, PR5, XTH15, UTR2, NAC016, TT16, AT2G35310, AT5G64870, AT5G60000, SBT5.4, AT3G14530, AT1G78780, AT2G30090, ABCG1, AT1G12890, AGO5, AT4G21630, AT5G53710, AT4G00910, ENODL12,
MEE26, AT4G11290, AT3G48180, AT3G49270, SCPL43, AT3G04540, AT2G34700, CAX3, CYP81F3, AT5G25950, AT3G61840, AT3G17080, ARL, AT4G12870, AT5G22970, AT4G36770, AT2G29995, AT1G72110, LTP2, ROT3, SNX2b, AT2G33850, AT5G65300, GPAT1, UBC31,
SUP, PLP4, AT1G30795, AT5G11400, AT2G15780, AT2G41800, AT4G37250, ABCC9, ChiC, AT1G75890, IAA1, DOF4.7, scpl41, SHP2, SHP1, LOX1, STK, IQD16, AXR3, ABCB12, AT5G17820, TT12, TIM17-1, AT1G72200, SCPL9,
CGA1, MSL4, MYB107, AT5G57500, AT5G22960, AT5G60380, AT5G44690, BXL3, CHR34, AT3G46080, BETAG4, WR3, XTH33, AT1G28710, AT3G10720, OFP4, DIR6, AT5G22460, AT3G56610, OPT5, STP12, AT3G16650, AT5G18090, SAUR9, AT3G17150,
AT5G62970, CXE12, AT3G53040, UGT73B1, SLAH1, AT2G35250, AT3G09950, ABCA10, AT4G13261, AT1G14460, AT5G60140, P1R1, EC1.1, ZFP11, AT1G11540, AT5G47150, AT1G56710, AT3G46770, AT1G64340, AT4G17505, AT3G28560, AT3G10780
